Glutathione biosynthesis in Escherichia coli O17:K52:H18 (strain UMN026 / ExPEC)

Class: Sulfur metabolism

Sub-pathway: glutathione from L-cysteine and L-glutamate
Step 1 of 2: Glutamate--cysteine ligase, gene gshA (ECUMN_3013), UniProt B7N6S3, EC 6.3.2.2
  L-cysteine + L-glutamate + ATP = gamma-L-glutamyl-L-cysteine + ADP + phosphate + H(+) [RHEA:13285]
  Evidence for the pathway: by sequence model
